Reaction: cytidine(49) in tRNA (MNXM1090028) + S-adenosyl-L-methionine (MNXM1363767) = 5-methylcytidine(49) in tRNA (MNXM1090085) + S-adenosyl-L-homocysteine (MNXM1102167)
Not balanced or not checked.

The same reaction in each source database:
- Rhea: cytidine(49) in tRNA + S-adenosyl-L-methionine = 5-methylcytidine(49) in tRNA + S-adenosyl-L-homocysteine + H(+)

Names: multisite-specific tRNA:(cytosine-C(5))-methyltransferase
EC numbers: 2.1.1.202 (multisite-specific tRNA:(cytosine-C(5))-methyltransferase)
Source identifiers: Rhea 42952
MetaNetX MNXR168250
